Target: IL16
Organism: Homo sapiens
Identifier: Q14005
Protein name: Pro-interleukin-16

Regulation collected from pathway and interaction resources:
CDK1 (Cyclin-dependent kinase 1) acts on IL16 [HPRD, HPRD-phos, InnateDB, NetworKIN, PhosphoPoint, PhosphoSite, iPTMnet; PMID 12450396, 17570479]
CD9 (CD9 antigen) inhibits IL16 [InnateDB, Wang; PMID 16144798]
CSNK2A1 (Casein kinase II subunit alpha) activates IL16 [HPRD, HPRD-phos, InnateDB, PhosphoPoint, PhosphoSite, SIGNOR, iPTMnet; PMID 12450396]
CSNK2A2 (Casein kinase II subunit alpha') activates IL16 [HPRD, HPRD-phos, PhosphoPoint, PhosphoSite, SIGNOR, iPTMnet; PMID 12450396]
MAPK1 (Mitogen-activated protein kinase 1) activates IL16 [PhosphoNetworks, PhosphoSite, SIGNOR, iPTMnet, phosphoELM; PMID 14768064]
MAPK3 (Mitogen-activated protein kinase 3) activates IL16 [PhosphoNetworks, PhosphoSite, SIGNOR, iPTMnet, phosphoELM; PMID 14768064]
Signalling regulators without a cited paper, each activates IL16: IFNA1 [Wang]
AR (Androgen receptor) regulates transcription of IL16 [HTRIdb; PMID 20610535]
FOXP3 (Forkhead box protein P3) regulates transcription of IL16 [HTRIdb; PMID 20554955]
GABPA (GA-binding protein alpha chain) induces transcription of IL16 [CytReg, ExTRI; PMID 9990060]
Phosphorylation at Ser42 by CSNK2A2 [HPRD, KEA; PMID 12450396]; CSNK2A1 [HPRD, KEA; PMID 12450396]
Phosphorylation at Thr56 by CDK1 [HPRD, KEA; PMID 12450396]
Phosphorylation at Ser144 by MAPK3 [KEA, phosphoELM; PMID 14768064]; MAPK1 [KEA, phosphoELM; PMID 14768064]
Phosphorylation at Ser743 by CSNK2A2 [HPRD, KEA, PhosphoSite, SIGNOR; PMID 12450396]; CSNK2A1 [HPRD, KEA, PhosphoSite, SIGNOR; PMID 12450396]
Phosphorylation at Thr757 by CDK1 [HPRD, KEA, PhosphoSite; PMID 12450396, 17570479]
Phosphorylation at Ser845 by MAPK3 [PhosphoSite, SIGNOR, phosphoELM; PMID 14768064]; MAPK1 [PhosphoSite, SIGNOR, phosphoELM; PMID 14768064]
Binding partners, no direction known: DMRTB1 [HPRD, InnateDB, SPIKE; PMID 16189514, 16713569]; EFEMP2 [HPRD, InnateDB, SPIKE; PMID 16189514, 16713569]; GABPB1 [HINT, InnateDB; PMID 18097041]; IL16 [BioGRID, HINT, HPRD, InnateDB; PMID 7910967, 12923170, 36949045]; PPP1R12A [HPRD, InnateDB; PMID 12923170]; PPP1R12B [HPRD, InnateDB, Lit-BM-17, SPIKE; PMID 12923170, 16189514]; PPP1R12C [HPRD, InnateDB, Lit-BM-17, SPIKE; PMID 12923170, 16189514]; USHBP1 [HPRD, InnateDB, SPIKE; PMID 16189514, 16713569]; ZNRD2 [HPRD, InnateDB, SPIKE; PMID 16189514]

Intercellular roles and location: ecm, extracellular, intracellular, ion channel, ligand, secreted, transporter